Organism: Homo sapiens

Receptors in cell-cell communication lists:
- GNAI2 (Guanine nucleotide-binding protein G(i) subunit alpha-2): listed by Baccin 2019 (via LIANA), OmniPath ligrecextra; most lists have ligand and receptor the other way round; PMID 10978845
- CALM1 (Calmodulin-1): listed by Cellinker (via LIANA)
- CALM2 (Calmodulin-2): listed by Cellinker (via LIANA)
- CALM3 (Calmodulin-3): listed by Cellinker (via LIANA)
- CCKBR (Gastrin/cholecystokinin type B receptor): listed by Cellinker (via LIANA)

Ligand: DRD2
Protein name: Dopamine receptor D2